MNXR135508: reaction in the MetaNetX namespace

Reaction: NADH (MNXM10) + 3,5,7,9,11,13,15-Heptaoxo-hexadecanoyl-[acp] (MNXM26921) = 3,5,7,11,13,15-Heptaoxo-9-hydroxy-hexadecanoyl-[acp] (MNXM28518) + NAD(+) (MNXM8)
Not balanced or not checked.
Compounds:
- NADH (MNXM10; chebi:57945), C21H27N7O14P2, charge -2, SMILES NC(=O)C1=CN([C@@H]2O[C@H](COP(=O)([O-])OP(=O)([O-])OC[C@H]3O[C@@H](N4C=NC5=C4N=CN=C5N)[C@H](O)[C@@H]3O)[C@@H](O)[C@H]2O)C=CC1
- 3,5,7,9,11,13,15-Heptaoxo-hexadecanoyl-[acp] (MNXM26921; chebi:31101), C16H17O8S*, charge 0, SMILES [*]SC(=O)CC(=O)CC(=O)CC(=O)CC(=O)CC(=O)CC(=O)CC(C)=O
- 3,5,7,11,13,15-Heptaoxo-9-hydroxy-hexadecanoyl-[acp] (MNXM28518; chebi:31092), C16H19O8S*, charge 0, SMILES [*]SC(=O)CC(=O)CC(=O)CC(=O)CC(O)CC(=O)CC(=O)CC(C)=O
- NAD(+) (MNXM8; chebi:57540), C21H26N7O14P2, charge -1, SMILES NC(=O)C1=CC=C[N+]([C@@H]2O[C@H](COP(=O)([O-])OP(=O)([O-])OC[C@H]3O[C@@H](N4C=NC5=C4N=CN=C5N)[C@H](O)[C@@H]3O)[C@@H](O)[C@H]2O)=C1

The same reaction in each source database:
- ModelSEED rxn07128: NADH + H+ + 3,5,7,9,11,13,15-Heptaoxo-hexadecanoyl-[acp] = NAD + 3,5,7,11,13,15-Heptaoxo-9-hydroxy-hexadecanoyl-[acp]
